XP 620
Homo sapiens, Comparative Toxicogenomics Database, MeSH C506265

XP 620 results in decreased activity of protein:
- DGAT1 (PMID 16214399)
